The microRNA feedback regulation of p63 in cancer progression
The microRNA feedback regulation of p63 in cancer progression. Changwei Lin, et al. Oncotarget. 2015 Apr 20;6(11):8434-8453. PMC4496160, F3

The diagram schematic represented the regulatory loops that exist between p63 and miRNAs. It illustrates that miRNAs could regulate the expression by targeting to p63. Conversely, miRNAs expression also could be inhibited by p63.

Candidate Homo sapiens genes, from OCR of the figure and alias matching: MIR21, MIR203A, RPE65, UVRAG, TP63, CKAP4, MIR130B
